Urea degradation in Synechococcus sp. (strain JA-2-3B'a(2-13)) (Cyanobacteria bacterium Yellowstone B-Prime)

Class: Nitrogen metabolism

Sub-pathway: CO(2) and NH(3) from urea (urease route)
Step 1 of 1: Urease subunit gamma, gene ureA (CYB_2370), UniProt Q2JJ72, EC 3.5.1.5
  urea + 2 H2O + H(+) = hydrogencarbonate + 2 NH4(+) [RHEA:20557]
  Location: Cytoplasm
  Evidence for the pathway: by sequence model
Step 1 of 1: Urease subunit alpha, gene ureC (CYB_0023), UniProt Q2JQ88, EC 3.5.1.5
  urea + 2 H2O + H(+) = hydrogencarbonate + 2 NH4(+) [RHEA:20557]
  Cofactors: Ni cation
  Location: Cytoplasm
  Evidence for the pathway: by sequence model
